Pathway: coenzyme A biosynthesis
Organism: Streptococcus equi subsp. zooepidemicus (strain MGCS10565)

Class: Cofactor biosynthesis

Sub-pathway: CoA from (R)-pantothenate
Step 1 of 5: Pantothenate kinase, gene coaA (Sez_0931), UniProt B4U2S2, EC 2.7.1.33
  (R)-pantothenate + ATP = (R)-4'-phosphopantothenate + ADP + H(+) [RHEA:16373]
  Location: Cytoplasm
  Evidence for the pathway: by sequence model
Step 4 of 5: Phosphopantetheine adenylyltransferase, gene coaD (Sez_0576), UniProt B4U1S8, EC 2.7.7.3
  (R)-4'-phosphopantetheine + ATP + H(+) = 3'-dephospho-CoA + diphosphate [RHEA:19801]
  Cofactors: Mg(2+)
  Location: Cytoplasm
  Function: Reversibly transfers an adenylyl group from ATP to 4'-phosphopantetheine, yielding dephospho-CoA (dPCoA) and pyrophosphate.
  Evidence for the pathway: by sequence model
